Organism: Homo sapiens

Regulation collected from pathway and interaction resources:
1. CSNK2A1 (Casein kinase II subunit alpha) acts on [this gene product] [PhosphoSite, iPTMnet; PMID 24136234]
2. Signalling regulators without a cited paper, each acts on [this gene product]: PLK2, PLK3 [HPRD, PhosphoSite, iPTMnet]
3. AR (Androgen receptor) regulates transcription of [this gene product] [HTRIdb; PMID 20610535]
4. hsa-miR-424-3p targets the mRNA of [this gene product] [ncRDeathDB; PMID 23447642]
5. hsa-miR-424-5p targets the mRNA of [this gene product] [ncRDeathDB; PMID 23447642]
6. Phosphorylation at Ser44 by PLK2 [PhosphoSite]; PLK3 [PhosphoSite]
7. Phosphorylation at Ser52 by PLK2 [HPRD, PhosphoSite]; PLK3 [HPRD, PhosphoSite]
8. Phosphorylation at Thr60 by PLK2 [PhosphoSite]; PLK3 [PhosphoSite]
9. Phosphorylation at Thr68 by PLK2 [PhosphoSite]; PLK3 [PhosphoSite]
10. Phosphorylation at Thr73 by CSNK2A1 [PhosphoSite]
11. Phosphorylation at Thr177 by PLK3 [PhosphoSite]
12. Phosphorylation at Thr185 by PLK3 [PhosphoSite]
13. Phosphorylation at Thr196 by PLK2 [PhosphoSite]; PLK3 [PhosphoSite]
14. Phosphorylation at Thr204 by PLK2 [PhosphoSite]; PLK3 [PhosphoSite]
15. Phosphorylation at Thr232 by CSNK2A1 [PhosphoSite]
16. Phosphorylation at Thr254 by PLK3 [PhosphoSite]
17. Phosphorylation at Thr262 by PLK3 [PhosphoSite]
18. Binding partners, no direction known: APCS [HPRD, SPIKE; PMID 10631319, 16189514]; CFTR [HINT, SPIKE; PMID 17110338, 26618866, 29924966, 17145710]

Intercellular roles and location: ecm, extracellular, intracellular, secreted
SIGNOR pathways: Vitamin-K cycle

Target: CALU
Identifier: O43852
Protein name: Calumenin